# TTN (titin)

Organism: Homo sapiens
Source: CollecTRI2
Regulator class: other regulator or complex
Content: signed links from curated resources and from text mining of abstracts (ExTRI2); counts in brackets are statements of an increase or a decrease

Activated targets (1):
- IGF1 (insulin like growth factor 1): GOA
